ZNF212: pathway-derived functional interactions
Reactome functional interaction network. Organism: Homo sapiens.

- ZNF212 is acted on by [expression control] CTCF, CTCFL.